MNXR199809: reaction in the MetaNetX namespace

Reaction: a reduced two electron carrier + a menaquinone = a menaquinol + Acceptor
Not balanced or not checked.
Compounds:
- a reduced two electron carrier (MNXM36; metacycM:Donor-H2), H4*, charge 0, SMILES [H][*]([H])([H])[H]
- a menaquinone (MNXM732747; metacycM:Menaquinones), C16H15O2*, charge 0, SMILES [*]C/C(C)=C/CC1=C(C)C(=O)C2=CC=CC=C2C1=O
- a menaquinol (MNXM736185; metacycM:Menaquinols), C16H17O2*, charge 0, SMILES [*]C/C(C)=C/CC1=C(C)C(O)=C2C=CC=CC2=C1O
- Acceptor (MNXM8975; keggC:C00028)

The same reaction in each source database:
- MetaCyc RXN-23118: a menaquinol + an oxidized electron carrier <=> a menaquinone + a reduced two electron carrier
